mmu-miR-29a-3p
Mus musculus, miRTarBase

Content: experimentally tested microRNA to target interactions; genes are those of the organism named

Repressed targets with strong evidence (38):
- Arpc3 (actin related protein 2/3 complex, subunit 3): Luciferase reporter assay, qRT-PCR, Western blot (site UGGCAGUUUUAAGCUGGUACUUAAUAU); PMID 21930776
- Bace1 (beta-site APP cleaving enzyme 1): Luciferase reporter assay, qRT-PCR, Western blot (site UCCUUGCCCUCGCACUGGUGCUG); PMID 22664922
- Cav2 (caveolin 2): Reporter assay; PMID 17652184
- Cd36 (CD36 molecule): Luciferase reporter assay, qRT-PCR, Western blot; PMID 26487756
- Cdc42 (cell division cycle 42): Luciferase reporter assay, qRT-PCR, Western blotting (site AAACGUGUCCCCACCUGGUGCUC); PMID 31662747
- Col1a1 (collagen, type I, alpha 1): Luciferase reporter assay, Microarray, Northern blot, qRT-PCR (site UGGUGCUA, aGGUGCUA); PMID 18723672
- Col1a2 (collagen, type I, alpha 2): Luciferase reporter assay, Microarray, Northern blot, qRT-PCR (site aGGUGCUA); PMID 18723672
- Col2a1 (collagen, type II, alpha 1): Luciferase reporter assay (site GCGUGUCCUACACAAUGGUGCUA, GCGUGUCCUACACAAACCAGGAA); PMID 21665270
- Col3a1 (collagen, type III, alpha 1): Luciferase reporter assay, Microarray, Northern blot, qRT-PCR (site UGGUGCUA); PMID 18723672
- Col4a1 (collagen, type IV, alpha 1): Luciferase reporter assay, qRT-PCR, Western blot; Luciferase reporter assay, qRT-PCR, Western blot, rna-seq; Luciferase reporter assay, Western blotting, qRT-PCR, RNA-seq (site GCCACCGUCACAACAUGGUGCUA); PMID 23139829, 32182570, 37275774
- Col4a2 (collagen, type IV, alpha 2): Luciferase reporter assay, qRT-PCR, Western blot; Luciferase reporter assay, Western blotting, qRT-PCR, RNA-seq (site GUGGGAAGGCCACGUUGGUGCUU); PMID 23139829, 37275774
- Col4a3 (collagen, type IV, alpha 3): Luciferase reporter assay, qRT-PCR, Western blot; Luciferase reporter assay, Western blotting, qRT-PCR, RNA-seq (site UGGACGUGAUGGUGCUGAUACUUAAGUUCAGGCUGGUGCUGU); PMID 23139829, 37275774
- Col4a4 (collagen, type IV, alpha 4): Luciferase reporter assay, qRT-PCR, Western blot; Luciferase reporter assay, Western blotting, qRT-PCR, RNA-seq (site UUCCAGCAAAUUCAGUGGUGCUC); PMID 23139829, 37275774
- Col4a5 (collagen, type IV, alpha 5): Luciferase reporter assay, qRT-PCR, Western blot; Luciferase reporter assay, Western blotting, qRT-PCR, RNA-seq (site CACUGCUCCCACCAAUGGUGCUA); PMID 23139829, 37275774
- Col4a6 (collagen, type IV, alpha 6): Luciferase reporter assay, qRT-PCR, Western blot; PMID 23139829
- Cx3cl1 (C-X3-C motif chemokine ligand 1): ELISA, Luciferase reporter assay, qRT-PCR; PMID 23880139
- Dcx (doublecortin): In situ hybridization, Luciferase reporter assay, qRT-PCR, Western blot (site GACCAACAAGGCUAUUGGUGCUUA); PMID 24535747
- Dnmt3a (DNA methyltransferase 3A): qRT-PCR, Western blot; qRT-PCR, Western blot, Other, Microarray; PMID 19959559, 25634742
- Dnmt3b (DNA methyltransferase 3B): qRT-PCR, Western blot; PMID 19959559
- Eln (elastin): Luciferase reporter assay, Microarray, Northern blot, qRT-PCR (site UGGUGCUA, UGGUGCUc); PMID 18723672
- Eomes (eomesodermin): 3'-Seq, Luciferase reporter assay, Next Generation Sequencing (NGS); PMID 26416483
- Fbn1 (fibrillin 1): Luciferase reporter assay, Microarray, Northern blot, qRT-PCR (site UGGUGCUA, UGGUGCUu); PMID 18723672
- Hdac4 (histone deacetylase 4): Luciferase reporter assay, qRT-PCR, Western blot; PMID 21324893
- Ifnar1 (interferon (alpha and beta) receptor 1): Flow, Immunofluorescence, In situ hybridization, Luciferase reporter assay, Microarray, qRT-PCR, Western blot; PMID 22179202
- Igf1 (insulin-like growth factor 1): ELISA, Luciferase reporter assay, qRT-PCR; PMID 23880139
- Insig1 (insulin induced gene 1): Reporter assay; PMID 17652184
- Lamb2 (laminin, beta 2): Luciferase reporter assay, Western blotting, qRT-PCR, RNA-seq (site AGCCCCACGUCUUGGUGCUA); PMID 37275774
- Lamc1 (laminin, gamma 1): Luciferase reporter assay, Western blotting, qRT-PCR, RNA-seq (site UAUUAUCUGACACUGGUGCUA); PMID 37275774
- Lpl (lipoprotein lipase): qRT-PCR, Western blot; PMID 25131933
- Pdgfrb (platelet derived growth factor receptor, beta polypeptide): Luciferase reporter assay, qRT-PCR, Western blot (site AUAUUAAACU UGGUGCUUCU CACUGAAU); PMID 23825366
- Pten (phosphatase and tensin homolog): Luciferase reporter assay, Western blotting, qRT-PCR; PMID 31781649
- Scap (SREBF chaperone): Luciferase reporter assay, Next Generation Sequencing (NGS), qRT-PCR, Western blot (site GGUGCU, GAUGGUGCU); PMID 27477273
- Serpinh1 (serine (or cysteine) peptidase inhibitor, clade H, member 1): Western blotting, qRT-PCR (site CUGAGACACAUGGGUGCUAU); PMID 35118144
- Slc2a4 (solute carrier family 2 (facilitated glucose transporter), member 4): Luciferase reporter assay, qRT-PCR, Western blot; PMID 26487756
- Tbx21 (T-box 21): 3'-Seq, Luciferase reporter assay, Next Generation Sequencing (NGS); PMID 26416483
- Tet1 (tet methylcytosine dioxygenase 1): Luciferase reporter assay; PMID 27449105
- Trp53inp1 (transformation related protein 53 inducible nuclear protein 1): Luciferase reporter assay, Western blotting, qRT-PCR, ELISA; PMID 33620674
- Zfp36 (zinc finger protein 36): Luciferase reporter assay, Northern blot, Western blot, qRT-PCR (site AUAACCCAUUUCCCUGGUGCUG, AUAACCCAUUUCCCUGGUCGUG); PMID 19247375

Weak evidence from HITS-CLIP, PMID 19536157 (1):
Bicd1

Weak evidence from HITS-CLIP, PMID 21258322 (11):
4921536K21Rik, Cisd2, Eps15, Gm14137, Hif3a, Hycc2, Lactb2, Mrpl35, Pigt, Prr5l, Rsad1

Weak evidence from HITS-CLIP, PMID 23142080 (2):
Sparc, Zbtb5

Weak evidence from HITS-CLIP, PMID 23597149 (1):
Mcl1

Weak evidence from HITS-CLIP, PMID 25083871 (1):
Zfp26
